# MXD3
Organism: Homo sapiens
Identifier: Q9BW11
Protein name: Max dimerization protein 3

Regulation collected from pathway and interaction resources:
- MAX (Protein max) activates MXD3 [HINT, HPRD, Lit-BM-17, SIGNOR; PMID 10229200, 10593926, 10918583, 33961781, 9184233, 9528857, 8521822, 27705803, 7954804]
- E2F1 (Transcription factor E2F1) activates MXD3 [ACSN, SPIKE; PMID 12444919, 18319725]
- SMC3 (Structural maintenance of chromosomes protein 3) inhibits MXD3 [Lit-BM-17, SIGNOR; PMID 9528857]
- E2F1 (Transcription factor E2F1) induces transcription of MXD3 [Pavlidis2021, TFactS; PMID 12444919]
- TP63 (Tumor protein 63) induces transcription of MXD3 [HTRI, HTRIdb, PAZAR, DoRothEA confidence D; PMID 17521434]
- Binding partners, no direction known: MAGEA11 [HPRD, SPIKE; PMID 16189514]; NOTCH2NLA [HuRI, IntAct; PMID 25416956, 31515488]; TFIP11 [HINT, HuRI, IntAct; PMID 33961781, 32296183]

Intercellular roles and location: intracellular